Data on one enzyme class from the literature (BRENDA)

Watanabe, S.; Tozawa, Y.; Watanabe, Y. Ornithine cyclodeaminase/mu-crystallin homolog from the hyperthermophilic archaeon Thermococcus litoralis functions as a novel DELTA(1)-pyrroline-2-carboxylate reductase involved in putative trans-3-hydroxy-L-proline metabolism (2014), FEBS Open Bio, 4, 617-626.
Organisms: Thermococcus litoralis, Thermococcus litoralis DSM 5473
Reaction and mechanism: L-pipecolate + NAD+ = DELTA1-piperideine-2-carboxylate + NADH + H+ ((1)) [Thermococcus litoralis]; L-proline + NAD+ = DELTA1-pyrroline-2-carboxylate + NADH + H+ ((2)) [Thermococcus litoralis]
Natural substrates and products: DELTA1-pyrroline-2-carboxylate + NADH + H+ -> L-proline + NAD+ (the enzyme is involved in the trans-3-hydroxy-L-proline metabolism) [Thermococcus litoralis, Thermococcus litoralis DSM 5473]
Substrates and products: cis-4-hydroxy-L-proline + NAD+ -> ? (activity is 85% compared to the activity with L-proline) [Thermococcus litoralis, Thermococcus litoralis DSM 5473]; DELTA1-pyrroline-2-carboxylate + NADH + H+ <=> L-proline + NAD+ (preference of the reaction equilibrium in the direction toward NADH-dependent reduction) [Thermococcus litoralis, Thermococcus litoralis DSM 5473]; L-pipecolate + NAD+ -> DELTA1-piperideine-2-carboxylate + NADH + H+ (activity is 49% compared to the activity with L-proline) [Thermococcus litoralis, Thermococcus litoralis DSM 5473]; L-proline + NAD+ <=> DELTA1-pyrroline-2-carboxylate + NADH + H+ (preference of the reaction equilibrium in the direction toward NADH-dependent reduction) [Thermococcus litoralis]; the enzyme also shows alanine dehydrogenase activity (EC 1.4.1.1) and N-methyl-L-alanine dehydrogenase activity (EC 1.4.1.17) [Thermococcus litoralis, Thermococcus litoralis DSM 5473]; trans-4-hydroxy-L-proline + NAD+ -> ? (activity is 70% compared to the activity with L-proline) [Thermococcus litoralis]
Cofactors: NAD+ (the kcat/Km value for proline in the presence of NADP+ is about 50fold lower than that in the presence of NAD+) [Thermococcus litoralis]; NADH (no activity with NADPH) [Thermococcus litoralis]
KM: 0.444 mM for L-proline (pH 6.0, 50°C, mutant enzyme V224D/A228K) [Thermococcus litoralis]; 0.608 mM for L-pipecolate (pH 6.0, 50°C, wild-type enzyme) [Thermococcus litoralis]; 0.944 mM for DELTA1-pyrroline-2-carboxylate (pH 6.0, 50°C, wild-type enzyme) [Thermococcus litoralis]; 1.12 mM for L-proline (pH 6.0, 50°C, wild-type enzyme) [Thermococcus litoralis]; 2.77 mM for DELTA1-pyrroline-2-carboxylate (pH 6.0, 50°C, mutant enzyme V224D/A228K) [Thermococcus litoralis]
kcat: 0.2 s-1 for L-pipecolate (pH 6.0, 50°C, wild-type enzyme) [Thermococcus litoralis]; 0.23 s-1 for L-proline (pH 6.0, 50°C, wild-type enzyme) [Thermococcus litoralis]; 0.61 s-1 for L-proline (pH 6.0, 50°C, mutant enzyme V224D/A228K) [Thermococcus litoralis]; 16.6 s-1 for DELTA1-pyrroline-2-carboxylate (pH 6.0, 50°C, wild-type enzyme) [Thermococcus litoralis]; 558 s-1 for DELTA1-pyrroline-2-carboxylate (pH 6.0, 50°C, mutant enzyme V224D/A228K) [Thermococcus litoralis]
kcat/KM: 0.2 mM-1 s-1 for L-proline (pH 6.0, 50°C, wild-type enzyme) [Thermococcus litoralis]; 0.33 mM-1 s-1 for L-pipecolate (pH 6.0, 50°C, wild-type enzyme) [Thermococcus litoralis]; 1.4 mM-1 s-1 for L-proline (pH 6.0, 50°C, mutant enzyme V224D/A228K) [Thermococcus litoralis]; 17.6 mM-1 s-1 for DELTA1-pyrroline-2-carboxylate (pH 6.0, 50°C, wild-type enzyme) [Thermococcus litoralis]; 201 mM-1 s-1 for DELTA1-pyrroline-2-carboxylate (pH 6.0, 50°C, mutant enzyme V224D/A228K) [Thermococcus litoralis]
Function: metabolism (the enzyme is involved in the trans-3-hydroxy-L-proline metabolism) [Thermococcus litoralis]
Variants: L52E/V224D/A228K (DELTA1-pyrroline-2-carboxylate reductase activity is the same as in wild-type enzyme, no alanine dehydrogenase activity) [Thermococcus litoralis]; L52R/V224D/A228K (DELTA1-pyrroline-2-carboxylate reductase activity is the same as in wild-type enzyme, no alanine dehydrogenase activity) [Thermococcus litoralis]; TlLhpI is a fusion of OCC_00362 and OCC_00367 genes by PCR. The gene from Thermococcus litoralis DSM 5473 consistsof two separate open-reading frames (ORFs): OCC_00362 and OCC_00367. When a single A is inserted between A227646 and T227647 in the original genome sequence of T. litoralis DSM 5473, the separate ORFs fuse into a single ORF, and the putative amino acid sequence of is homologous to that of the Thermococcus sibiricus TSIB_0634 gene. Although there is a possibility that this OCD-like protein from Thermococcus litoralis DSM 5473 forms a heterooligomeric structure, the TlLhpI gene is synthesized as a single ORF by sequential steps of PCR using sense and antisense primers and genome DNA of Thermococcus litoralis DSM 5473 as a template [Thermococcus litoralis]; V224D/A228K (12fold enhancement of DELTA1-pyrroline-2-carboxylate reductase activity, 6.7fold enhancement for the oxidization activity for L-proline, no alanine dehydrogenase activity) [Thermococcus litoralis]
Subunits: dimer (2 * 40000, SDS-PAGE) [Thermococcus litoralis]
Molecular weight: 40000 Da (2 * 40000, SDS-PAGE) [Thermococcus litoralis]; 72000 Da (gel filtration) [Thermococcus litoralis]
pH optimum: 4-6 (substrates: DELTA1-pyrroline-2-carboxylate + NADH + H+) [Thermococcus litoralis]; 11 (substrates: L-proline + NAD+) [Thermococcus litoralis]
pH range: 5-11 (pH 5.0: about 40% of maximal activity, pH 11.0: about 80% of maximal activity) [Thermococcus litoralis]; 10-12 (pH 10.0: about 75% of maximal activity, pH 12.0: about 85% of maximal activity) [Thermococcus litoralis]
Temperature optimum: 50 °C (assay at) [Thermococcus litoralis]
Cloning: His-tagged protein is expressed in Escherichia coli BL21. TlLhpI is a fusion of OCC_00362 and OCC_00367 genes by PCR. The gene from Thermococcus litoralis DSM 5473 consists of two separate open-reading frames (ORFs): OCC_00362 and OCC_00367. When a single A is inserted between A227646 and T227647 in the original genome sequence of T. litoralis DSM 5473, the separate ORFs fuse into a single ORF, and the putative amino acid sequence of is homologous to that of the Thermococcus sibiricus TSIB_0634 gene. Although there is a possibility that this OCD-like protein from Thermococcus litoralis DSM 5473 forms a heterooligomeric structure, the TlLhpI gene is synthesized as a single ORF by sequential steps of PCR using sense and antisense primers and genome DNA of Thermococcus litoralis DSM 5473 as a template [Thermococcus litoralis]

Watanabe, S.; Tozawa, Y.; Watanabe, Y. Ornithine cyclodeaminase/micro-crystallin homolog from the hyperthermophilic archaeon Thermococcus litoralis functions as a novel DELTA(1)-pyrroline-2-carboxylate reductase involved in putative trans-3-hydroxy-L-proline metabolism (2014), FEBS open bio, 4, 617-626 .
Organisms: Thermococcus litoralis, Thermococcus litoralis DSM 5473
Natural substrates and products: 1-pyrroline-2-carboxylate + NADH + H+ <=> L-proline + NAD+ [Thermococcus litoralis, Thermococcus litoralis DSM 5473]
Substrates and products: 1-pyrroline-2-carboxylate + NADH + H+ <=> L-proline + NAD+ (highly preferred substrates, preference of the reaction equilibrium in the direction toward NADH-dependent reduction) [Thermococcus litoralis, Thermococcus litoralis DSM 5473]; cis-4-hydroxy-L-proline + NAD+ <=> DELTA1-pyrroline-4S-hydroxy-2-carboxylate + NADPH + H+ [Thermococcus litoralis, Thermococcus litoralis DSM 5473]; L-pipecolate + NAD+ <=> 1-piperideine-2-carboxylate + NADH + H+ [Thermococcus litoralis, Thermococcus litoralis DSM 5473]; trans-4-hydroxy-L-proline, L-2-aminovalerate, and N-methyl-L-alanine. TlLhpI shows NAD+-dependent oxidation of L-proline. The kcat/Km value in the presence of NADP+ is about 50fold lower than that in the presence of NAD+. In addition to L-proline, several L-proline analogues, including cis-4-hydroxy-L-proline (85%), trans-4-hydroxy-L-proline (70%), and L-pipecolate (49%), are active substrates (relative activity to L-proline in parentheses). The enzyme also shows low activity with pyruvate, oxaloacetate, 2-oxobutyrate, 2-oxovalerate, and 4-methyl-2-oxovalerate in the oxidation reaction direction, overview [Thermococcus litoralis, Thermococcus litoralis DSM 5473]; trans-4-hydroxy-L-proline + NAD+ <=> DELTA1-pyrroline-4R-hydroxy-2-carboxylate + NADPH + H+ [Thermococcus litoralis]
Cofactors: NAD+ (preferred cofactor) [Thermococcus litoralis]; NADH (preferred cofactor) [Thermococcus litoralis]
KM: 0.944 mM for 1-pyrroline-2-carboxylate (recombinant wild-type enzyme, pH 6.5, 50°C, with NADH) [Thermococcus litoralis]; 2.77 mM for 1-pyrroline-2-carboxylate (recombinant mutant V224D/A228K enzyme, pH 6.5, 50°C, with NADH) [Thermococcus litoralis]
kcat: 16.58 s-1 for 1-pyrroline-2-carboxylate (recombinant wild-type enzyme, pH 6.5, 50°C, with NADH) [Thermococcus litoralis]; 558.3 s-1 for 1-pyrroline-2-carboxylate (recombinant mutant V224D/A228K enzyme, pH 6.5, 50°C, with NADH) [Thermococcus litoralis]
kcat/KM: 17.57 mM-1 s-1 for 1-pyrroline-2-carboxylate (recombinant wild-type enzyme, pH 6.5, 50°C, with NADH) [Thermococcus litoralis]; 201.6 mM-1 s-1 for 1-pyrroline-2-carboxylate (recombinant mutant V224D/A228K enzyme, pH 6.5, 50°C, with NADH) [Thermococcus litoralis]
Specific activity: 23.9 µmol/min/mg (purified recombinant wild-type enzyme, pH 6.5, 50°C, substrate 1-pyrroline-2-carboxylate) [Thermococcus litoralis]; 239 µmol/min/mg (purified recombinant mutant V224D/A228K enzyme, pH 6.5, 50°C, substrate 1-pyrroline-2-carboxylate) [Thermococcus litoralis]
Function: evolution (the enzyme belongs to the ornithine cyclodeaminase/l-crystallin (OCD/CRYM) superfamily) [Thermococcus litoralis]
Variants: L52E/V224D/A228K (site-directed mutagenesis, the mutant shows 2fold increased activity and highly increased specifiicity for substrate DELTA1-pyrrolidine-2-carboxylate as compared to the wild-type enzyme) [Thermococcus litoralis]; L52R/V224D/A228K (site-directed mutagenesis, the mutant shows slightly increased activity and highly increased specifiicity for substrate DELTA1-pyrrolidine-2-carboxylate and no activity with other substrates in contrast to the wild-type enzyme) [Thermococcus litoralis]; V224D/A228K (site-directed mutagenesis, the mutant shows 10fold increased activity for substrate DELTA1-pyrrolidine-2-carboxylate as compared to the wild-type enzyme) [Thermococcus litoralis]
pH optimum: 6.5 (1-pyrroline-2-carboxylate reduction) [Thermococcus litoralis]; 11.5 (L-proline oxidation) [Thermococcus litoralis]
Temperature optimum: 50 °C (assay at) [Thermococcus litoralis]
Cloning: gene lphI, sequence comparisons and phylogenetic analysis, recombinant expression of His6-tagged wild-type and mutant enzymes in Escherichia coli strain BL21(DE3)-RIL [Thermococcus litoralis]
Purification: recombinant His6-tagged wild-type and mutant enzymes from Escherichia coli strain BL21(DE3)-RIL by nickel affinity chromatography, ultrafiltration, and gel filtration [Thermococcus litoralis]

Ferrario, E.; Miggiano, R.; Rizzi, M.; Ferraris, D.M. Structure of Thermococcus litoralis DELTA1-pyrroline-2-carboxylate reductase in complex with NADH and L-proline (2020), Acta Crystallogr. Sect. D, 76, 496-505 .
Organisms: Thermococcus litoralis, Thermococcus litoralis ATCC 51850, Thermococcus litoralis DSM 5473, Thermococcus litoralis JCM 8560, Thermococcus litoralis NS-C
Reaction and mechanism: L-proline + NAD+ = DELTA1-pyrroline-2-carboxylate + NADH + H+ (catalytic mechanism, overview. The hydride ion is transferred from the C4 atom of NADH to the C2 atom of Pyr2C, causing electron transfer to the vicinal N atom of Pyr2C, which is now capable of accepting the proton donated by the guanidine group of Arg43. The product L-proline forms a hydrogen bond to the carbonyl O atom of Val301, which stabilizes formation of the product prior to its release. Lys71 and Arg114 are highly conserved and are involved in substrate binding through their interaction with the substrate carboxyl group. But the NH2 group of the guanidine of Arg43 engages in a hydrogen bond to the close carbonyl O atom of Val301 and to the distant N atom of the substrate, the putative proton acceptor of the catalytic reaction) [Thermococcus litoralis]
Natural substrates and products: L-proline + NAD+ <=> DELTA1-pyrroline-2-carboxylate + NADH + H+ [Thermococcus litoralis, Thermococcus litoralis JCM 8560, Thermococcus litoralis DSM 5473, Thermococcus litoralis ATCC 51850, Thermococcus litoralis NS-C]
Cofactors: the preference of tlPyr2C for NADH instead of NADPH can be rationalized by analysing the residues of tlPyr2C that bind to the 2'-hydroxyl group of NADH and comparing them with the residues of tlPyr2C orthologues that bind to the phosphate group of NADPH. Determination and analysis of the NADH binding structure and interaction network of tlPyr2C, structure comparisons, detailed overview. A role of Asn168 in the selectivity for NADH versus NADPH is suggested [Thermococcus litoralis]; NAD+ [Thermococcus litoralis]; NADH [Thermococcus litoralis]
Function: metabolism (the enzyme performs the second step of the trans-3-hydroxy-L-proline (T3LHyp) degradation pathway) [Thermococcus litoralis]; physiological function (approximately 40% of L-proline in collagen are post-translationally converted by proline hydroxylases into the isomers trans-4-hydroxy-L-proline (T4LHyp) and trans-3-hydroxy-L-proline (T3LHyp). The isomers trans-3-hydroxy-L-proline (T3LHyp) and trans-4-hydroxy-L-proline (T4LHyp) are major components of mammalian collagen. T4LHyp follows two distinct degradation pathways in bacteria and mammals, while T3LHyp is metabolized by a two-step metabolic pathway that is conserved in bacteria and mammals, which involves a T3LHyp dehydratase and a DELTA1-pyrroline-2-carboxylate (Pyr2C) reductase) [Thermococcus litoralis]
Variants: N168A (site-directed mutagenesis) [Thermococcus litoralis]; R43A (site-directed mutagenesis) [Thermococcus litoralis]
Subunits: dimer (an alpha-helix (residues 106-126) is linking the dimerization domain to the Rossmann-fold NADH-binding domain) [Thermococcus litoralis]
pH optimum: 6-10 (broad optimum of wild-type enzyme and mutant N168A) [Thermococcus litoralis]; 7 (optimum of mutant R43A) [Thermococcus litoralis]
pH range: 6-10 (the mutant R43A shows highest activity at pH 7.0, moderate to higher activity at pH 8.0 and pH 6.0, but lower activity at pH 10.0. The wild-type enzyme shows contantly high activity at pH 6.0-10.0) [Thermococcus litoralis]
Crystal structure: purified enzyme in complex with NADH and L-proline, X-ray diffraction structure determination and analysis [Thermococcus litoralis]

Enzyme: EC 1.5.1.B5: DELTA1-piperideine-2-carboxylate/DELTA1-pyrroline-2-carboxylate reductase (NADH).
Synonyms: DELTA1-pyrroline-2-carboxylate reductase, Pyr2C reductase, TlLhpI
KEGG pathways: Arginine and proline metabolism; Lysine degradation; Tropane, piperidine and pyridine alkaloid biosynthesis
MetaCyc pathways: L-lysine degradation II (L-pipecolate pathway); L-lysine degradation V; L-proline biosynthesis IV; N-hydroxy-L-pipecolate biosynthesis; trans-3-hydroxy-L-proline degradation
Watanabe 2014a, Protein: OCC_00362 (H3ZMH3), OCC_00367 (H3ZMH4) (TlLhpI is a fusion of OCC_00362 and OCC_00367 genes by PCR. The gene from Thermococcus litoralis DSM 5473 consists of two separate open-reading frames (ORFs): OCC_00362 and OCC_00367. When a single A is inserted between A227646 and T227647 in the original genome sequence of T. litoralis DSM 5473, the separate ORFs fuse into a single ORF, and the putative amino acid sequence of is homologous to that of the Thermococcus sibiricus TSIB_0634 gene. Although there is a possibility that this OCD-like protein from Thermococcus litoralis DSM 5473 forms a heterooligomeric structure, the TlLhpI gene is synthesized as a single ORF by sequential steps of PCR using sense and antisense primers and genome DNA of Thermococcus litoralis DSM 5473 as a template) [Thermococcus litoralis, Thermococcus litoralis DSM 5473]
Watanabe 2014a, Names used: DELTA1-pyrroline-2-carboxylate reductase (misleading) [Thermococcus litoralis]; Pyr2C reductase [Thermococcus litoralis]; TlLhpI [Thermococcus litoralis]
Watanabe 2014b, Names used: NADH-dependent Pyr2C reductase [Thermococcus litoralis]; Pyr2C reductase [Thermococcus litoralis]; TlLhpI [Thermococcus litoralis]
Ferrario 2020, Names used: DELTA-pyrroline-2-carboxylate reductase [Thermococcus litoralis]; NADH-dependent Pyr2C reductase [Thermococcus litoralis]; Pyr2C reductase [Thermococcus litoralis]; tlPyr2C [Thermococcus litoralis]